An enzyme class
Reactions measured:
- 2-Oxoglutarate + (S)-3-Hydroxybutanoate <-> Acetoacetate + (R)-2-Hydroxyglutarate
- 2-Oxoglutarate + 4-Hydroxybutanoate <-> Succinate semialdehyde + (R)-2-Hydroxyglutarate

EC 1.1.99.24, hydroxyacid-oxoacid transhydrogenase (SABIO-RK enzyme)
Other names: (S)-3-hydroxybutanoate:2-oxoglutarate oxidoreductase; transhydrogenase, hydroxy acid-oxo acid
Class: Oxidoreductases > Acting on the CH-OH group of donors > With other acceptors